tralkoxydim
Caenorhabditis elegans, Comparative Toxicogenomics Database, MeSH C494054

Effects on cell and tissue processes:
- tralkoxydim affects meiotic chromosome separation (PMID 30763314)
